A KEGG ortholog group

Pathways:
- Bacterial chemotaxis (map02030)
- Flagellar assembly (map02040)

Functional classification:
- KEGG Orthology (KO) > Brite Hierarchies > Protein families: signaling and cellular processes > Secretion system
- KEGG Orthology (KO) > Brite Hierarchies > Protein families: signaling and cellular processes > Bacterial motility proteins
- Secretion system > Type III secretion system > Flagellar export apparatus
- Bacterial motility proteins > Flagellar system > Flagellar assembly proteins > C ring

The ortholog described above: flagellar motor switch protein FliN
KEGG ortholog K02417
Symbol: fliN

Genes in model organisms:
- Escherichia coli K-12 MG1655: fliN
- Bacillus subtilis subsp. subtilis 168: fliY
- Pseudomonas aeruginosa PAO1: fliN

Cross-references:
- COG: COG1886
- TC: 3.A.6.2 3.A.6.3

References:
- Kihara M et al. Flagellar switch of Salmonella typhimurium: gene sequences and deduced protein sequences. J Bacteriol 171:3247-57 (1989) PMID:2656645
